Dicofol
KEGG compound C14301
Also called: Kelthane

Properties
- Formula: C14H9Cl5O
- Exact mass: 367.9096
- Mol weight: 370.48

Classification
- Endocrine disrupting compounds > Pesticides and herbicides > Others
- Pesticides > Pesticides > Insecticides > Acaricides

Cross-references
- CAS: 115-32-2
- PubChem: 17395301
- NIKKAJI: J2.467H
